Formate hydrogenlyase subunit 4 (hycD, b2722, UniProt P16430); also called FHL subunit 4, Hydrogenase 3 component D

Organism: Escherichia coli K-12 MG1655
Location: Cell inner membrane; Multi-pass membrane protein
General function: Involved in oxidation-reduction process
Specific function: Specific function unknown

Metabolites
Carbon dioxide; Formic acid; Hydrogen (gas); Hydrogen ion; Ubiquinol-8; Ubiquinone-8

Gene Ontology
Component: cell part; membrane
Process: metabolic process; oxidation reduction

References
PMID 9278503, PMID 2187144, PMID 15919996, PMID 16738553